Predicted human protein complexes, hu.MAP 2.0, confidence level 3 of 5 (1 is the highest)

Complex 01103: MICALL1, SH3KBP1, SH3BP1, RTKN2, MDC1
Complex 01104: NIPSNAP3A, ABHD10, KCMF1, UBR4
Complex 01109: SPECIALin_UniProt_but_no_gene, GRIPAP1
Complex 01131: CDKN2B, CDKN2C, OGFRL1, CDKN2A, CDK4
Complex 01133: LPXN, PTK2
Complex 01142: SERTAD4, PPP2R2D, PPP2R2A, PABIR1, FOXC2
Complex 01146: DOCK5, ELMO2, ELMO1, DOCK3, DOCK4, DOCK1
Complex 01155: NEURL4, HERC2, DBNL
Complex 01164: HP1BP3, LARP7, NOP10, DKC1, SHQ1, POP1, GAR1, CTCF, NAF1
Complex 01165: ATP6V1D, CIAPIN1, GLRX3, NDOR1
Complex 01167: SMAD4, LHX4
Complex 01171: AMOTL2, LIN7C, PALS1, LIN7B, CRB3, MPDZ, PATJ
Complex 01189: CD99L2, TRIP12, CAPNS1, CAPNS2, CAPN1, CAST
Complex 01196: RAB3GAP1, RAB3GAP2, SIRT2
Complex 01208: GLOD4, WDR82
Complex 01210: MED12L, MED13L, MED16, MED12, MED11, MED18, MED22, MED29, MED31, MED23, MED21, MED25, MED10, MED19, MED14, MED24, MED26, MED17, MED28, MED20, MED13, MED30, MED15, MED27, MED1, MED9, MED4, MED7, CCNC, CDK8, MED6, MED8
Complex 01221: RGPD5;RGPD6, RANBP1, RGPD3, SUMO1, RCC1
Complex 01225: POLA1, POLA2, POLE
Complex 01229: IFT122, TTC21B, IFT140, TULP3, WDR19, WDR35, IFTAP, IFT43
Complex 01236: STRADA, CAB39L
Complex 01242: PTPRN2, PLA2G7, PTPRN
Complex 01248: ARMCX3, RANBP6
Complex 01250: LRRFIP2, TMOD1, MYO5B
Complex 01275: NFE2L1, BACH2, RTL6, MAFF
Complex 01283: CASP12, PI4KB, CASP1
Complex 01290: UBA5, UFM1, FH
Complex 01304: SNX6, SNX2, SNX5
Complex 01312: EIF4H, WARS1
Complex 01326: MPPED2, NR2F6
Complex 01343: ZNF428, CHAMP1, POGZ
Complex 01354: SPATA46, CSNK1D, GAPVD1, CSNK1E
Complex 01360: STXBP5L, STX19
Complex 01366: IPCEF1, CYTH1
Complex 01377: RUVBL2, RUVBL1, INO80D, INO80C, INO80B, ZNHIT1, INO80, SRCAP, NFRKB, ACTR5, DPCD
Complex 01381: FERD3L, TCF3
Complex 01390: CEP250, MRGBP, MBTD1
Complex 01394: RAB33B, RAB3B, RAB3A, SYTL4
Complex 01398: PDS5A, RAD21, CDCA5, SMC1A, STAG2, STAG1, PDS5B, SMC1B, SMC3
Complex 01402: SRSF8, SRSF2, SRSF1, CLK3, SAFB
Complex 01408: H3C1;H3C2;H3C3;H3C4;H3C6;H3C7;H3C8;H3C10;H3C11;H3C12, CHAF1A, UBR7